# Methyltransferase complex, METTL3-METTL14
Organism: Homo sapiens
Complex Portal accession: CPX-21210
Also called: N6-adenosine-methyltransferase complex; MTA70-KIAA1627 complex
Assembly: Heterodimer

N6-methyltransferase complex. Mediates methylation of adenosine residues at the N6 position of some RNAs inside mammalian cells, an event considered as an epitranscriptomic and post-transcriptional regulatory mark. N6-methyladenosine (m6A) modification regulates various biological processes such as the circadian clock, differentiation of embryonic and hematopoietic stem cells, cortical neurogenesis, differentiation of T-cells and primary miRNA processing, and the regulation of DNA damage response (DDR) and genomic stability. Dysregulated m6A modification and m6A-associated proteins play a complex and contradicting role in driving tumorigenesis and cancer progression. METTL3-METTL14 has also been implicated in musculoskeletal diseases in both an m6A-dependent or independent manner.

Properties: METTL3 and METTL14 bind via two distinct but adjacent interfaces. The core of the interface is formed between the beta4-beta5 strands and the alpha4 helix of each methyltransferase domain. METTL14 acts as the RNA-binding scaffold that recognizes the substrate aiding its binding to METTL3. mRNA binds METTL3 via two gates that are adjacent to the METTL14 binding interface. METTL3 is the catalytic subunit of the complex, whilst METTL14 has a degenerate active site and plays a non-catalytic role in maintaining complex integrity and substrate RNA binding.

Gene Ontology: mRNA m(6)A methyltransferase activity (GO:0001734); mRNA binding (GO:0003729); RNA N6-methyladenosine methyltransferase complex (GO:0036396); nucleus (GO:0005634); RNA methylation (GO:0001510); regulation of T cell differentiation (GO:0045580); primary miRNA processing (GO:0031053); DNA damage response (GO:0006974)

Components:
1. S-adenosyl-L-methioninate (CHEBI:67040), 1 copy
2. METTL3 (N(6)-adenosine-methyltransferase catalytic subunit METTL3, UniProt Q86U44), 1 copy
3. METTL14 (N(6)-adenosine-methyltransferase non-catalytic subunit METTL14, UniProt Q9HCE5), 1 copy

EC: 2.1.1.348
Rhea reactions: RHEA:55584
PDB structures: 7OEK, 7O0M, 5TEY, 5K7M, 7O0L, 5K7U, 5IL0, 8PWA, 8PW9, 8PW8
ChEMBL targets: CHEMBL4106140
hu.MAP: huMAP3_02379.1
Evidence: physical interaction evidence used in manual assertion (ECO:0000353); intact:EBI-16084944
References: PMID 38355483, PMID 37349284, PMID 24316715, PMID 38470714